ptsGHI
Bacillus subtilis 168, DBTBS 4.1

Genes; Synonyms; Direction; Genome position; function, COG ID and conserved groups, where given
ptsG; crr; +; 1457187..1459286; COG1263G; ptsG-BAC-1 ptsG-BAC-2 ptsG-STA ptsG-STR
ptsH; +; 1459384..1459650; COG1925G; ptsH-BAC ptsH-STA ptsH-STR
ptsI; +; 1459650..1461362; COG1080G
Operon evidence: Northern blotting (4.6 kb transcript)
Reference: Reizer J, et al. (1993), Gonzy-Treboul G, et al. (1989), Stulke J, et al. (1997), Ludwig H, et al. (2001)
Comments: Internal promoter in front of ptsH, leading to a 2.0 kb transcript.
Binding factor
Regulation; Location; Absolute position; Binding seq.(cis-element); Experimental evidence
GlcT; Positive; ND; ND; ND
Bachem S, et al. (1998): DB
SigA; Promoter; -37:+9; 1459303..1459348; TGCTTGTCAGATGACAAGTACGGTTGTATGATATAATATTGTGAAG
Stulke J, et al. (1997): RG NB PE
SigA; Promoter; -45:+7; 1456807..1456858; TGTTGTTATTGAAAAATGAATATCCGCTATGCTACAATACAGCTTGGAAATT
Stulke J, et al. (1997): RG NB PE
Terminator sequence; Absolute position; Position from stop codon; Free energy [kcal/mol]
Downstream of
AAAAACCAGACGGCCTCCGGCCTGTCTGGTTTTTTTCATAAGTA >>>>>>>>>> <<<<<<<<<<<
ptsI
